a 5'-deoxyribose-5-phosphate-[DNA] (cpd48985) in ModelSEED biochemistry

formula C10H15O15P3R2, charge -4; SMILES *OP(=O)([O-])O[C@H]1C[C@H](*)O[C@@H]1COP(=O)([O-])O[C@H]1C[C@H](O)O[C@@H]1COP(=O)([O-])[O-]

Synonyms: 5'dRP-DNA

MetaCyc a-5-deoxyribose-5-phosphate-DNA

Formed in:
- H2O + DNA-containing-abasic-Sites <=> H+ + 3-Hydroxy-Terminated-DNAs + a 5'-deoxyribose-5-phosphate-[DNA] (rxn59883)
Consumed in:
- a 5'-deoxyribose-5-phosphate-[DNA] <=> H+ + 5-Phospho-terminated-DNAs + 4-hydroxy-2-pentenal-5-phosphate (rxn58708)